# BioQ regulon

Organism: Saccharopolyspora erythraea NRRL 2338
Source: RegPrecise 3
Regulator type: Transcription factor
Regulation mode: repressor
Size: 4 genes in 2 operons
Method: comparative genomics reconstruction; positions are relative to the first gene's start codon

Regulated operons:
- bioQ. Site: CCTGAACGCCGTTCAGG at -58 (score 6.3). Genes: bioQ (SACE_4682): Biotin repressor, TetR family.
- bioB-bioA-bioF. Site: CCTGAACGGCGTTCAGG at -63 (score 6.3). Genes: bioB (SACE_4683): Biotin synthase (EC 2.8.1.6); bioA (SACE_4684): Adenosylmethionine-8-amino-7-oxononanoate aminotransferase (EC 2.6.1.62); bioF (SACE_4685): 8-amino-7-oxononanoate synthase (EC 2.3.1.47).

Biological process: Biotin biosynthesis
Effector: Biotin
Regulator family: TetR
Regulator locus tag: SACE_4682
Regulog: BioQ - Frankineae/Propionibacterineae/Pseudonocardiaceae
